MNXR201179: reaction in the MetaNetX namespace

Reaction: diphosphate (MNXM11) + 4-methoxybenzaldehyde (MNXM20164) + NADP(+) (MNXM5) + AMP (MNXM728294) = H(+) (MNXM1) + 4-methoxybenzoate (MNXM3183) + ATP (MNXM3) + NADPH (MNXM738702)
Mass and charge balanced.

The same reaction in each source database:
- Rhea 68900: 4-methoxybenzoate + NADPH + ATP + H(+) = 4-methoxybenzaldehyde + AMP + diphosphate + NADP(+)
